Regulon: cysR regulon
Species: Corynebacterium glutamicum ATCC 13032
Database: Abasy Atlas
Regulator gene: cg0156

Activated targets (14):
- cysN (cg3114), Sulfate adenyltransferase subunit 1: weak evidence
- cysI (cg3118), sulfite reductase (hemoprotein): strong evidence
- cg1514: weak evidence
- cysJ (cg3119), sulfite reductase (flavoprotein): weak evidence
- cg3372, hypothetical protein: weak evidence
- ssuR (cg0012), transcription regulator protein: weak evidence
- cg3117: weak evidence
- cg3116, phosphoadenosine-phosphosulfate reductase: weak evidence
- cg3375, hypothetical protein: weak evidence
- cg3374: weak evidence
- cysY (cg3113), hypothetical protein: weak evidence
- cysZ (cg3112), permease: weak evidence
- cg4005: weak evidence
- cysD (cg3115), sulfate adenylyltransferase subunit 2: weak evidence

Repressed targets (3):
- ppmA (cg3138), membrane protease subunit stomatin/prohibitin-like protein: weak evidence
- cg3139: weak evidence
- cg2810: weak evidence
